Curated chemical-gene interactions, Comparative Toxicogenomics Database
Organism: Rattus norvegicus

Interactions in context:
- the compound inhibits the reaction [2-chloroethyl ethyl sulfide results in increased expression of CCL2 mRNA] (PMID 32157350)
- the compound inhibits the reaction [2-chloroethyl ethyl sulfide results in increased expression of CXCL1 mRNA] (PMID 32157350)
- the compound inhibits the reaction [2-chloroethyl ethyl sulfide results in increased expression of F3 mRNA] (PMID 32157350)
- the compound inhibits the reaction [2-chloroethyl ethyl sulfide results in increased expression of HMGB1 protein] (PMID 32157350)
- the compound inhibits the reaction [2-chloroethyl ethyl sulfide results in increased expression of IL1A mRNA] (PMID 32157350)
- the compound inhibits the reaction [2-chloroethyl ethyl sulfide results in increased expression of IL6 mRNA] (PMID 32157350)
- the compound inhibits the reaction [2-chloroethyl ethyl sulfide results in increased expression of SERPINE1 mRNA] (PMID 32157350)

Effects on cell and tissue processes:
- the compound inhibits the reaction [2-chloroethyl ethyl sulfide results in increased pH reduction], in Arteries, Blood (PMID 32157350)

Compound: Hexadimethrine Bromide (MeSH D006583)
